Organism: Cyanothece sp. (strain PCC 7425 / ATCC 29141)

Sub-pathway: 5-amino-1-(5-phospho-D-ribosyl)imidazole from N(2)-formyl-N(1)-(5-phospho-D-ribosyl)glycinamide
Step 1 of 2: Phosphoribosylformylglycinamidine synthase subunit PurL, gene purL (Cyan7425_3587), UniProt B8HRP1, EC 6.3.5.3
  N(2)-formyl-N(1)-(5-phospho-beta-D-ribosyl)glycinamide + L-glutamine + ATP + H2O = 2-formamido-N(1)-(5-O-phospho-beta-D-ribosyl)acetamidine + L-glutamate + ADP + phosphate + H(+) [RHEA:17129]
  Location: Cytoplasm
  Evidence for the pathway: by sequence model
Step 2 of 2: Phosphoribosylformylglycinamidine cyclo-ligase, gene purM (Cyan7425_3341), UniProt B8HPV7, EC 6.3.3.1
  2-formamido-N(1)-(5-O-phospho-beta-D-ribosyl)acetamidine + ATP = 5-amino-1-(5-phospho-beta-D-ribosyl)imidazole + ADP + phosphate + H(+) [RHEA:23032]
  Location: Cytoplasm
  Evidence for the pathway: by sequence model

Sub-pathway: 5-amino-1-(5-phospho-D-ribosyl)imidazole-4-carboxamide from 5-amino-1-(5-phospho-D-ribosyl)imidazole-4-carboxylate
Step 1 of 2: Phosphoribosylaminoimidazole-succinocarboxamide synthase, gene purC (Cyan7425_4496), UniProt B8HK56, EC 6.3.2.6
  5-amino-1-(5-phospho-D-ribosyl)imidazole-4-carboxylate + L-aspartate + ATP = (2S)-2-[5-amino-1-(5-phospho-beta-D-ribosyl)imidazole-4-carboxamido]succinate + ADP + phosphate + 2 H(+) [RHEA:22628]
  Evidence for the pathway: by sequence model

Sub-pathway: 5-formamido-1-(5-phospho-D-ribosyl)imidazole-4-carboxamide from 5-amino-1-(5-phospho-D-ribosyl)imidazole-4-carboxamide (10-formyl THF route)
Step 1 of 1: Bifunctional purine biosynthesis protein PurH, gene purH (Cyan7425_1454), UniProt B8HPG4, EC 2.1.2.3, 3.5.4.10
  (6R)-10-formyltetrahydrofolate + 5-amino-1-(5-phospho-beta-D-ribosyl)imidazole-4-carboxamide = 5-formamido-1-(5-phospho-D-ribosyl)imidazole-4-carboxamide + (6S)-5,6,7,8-tetrahydrofolate [RHEA:22192]
  IMP + H2O = 5-formamido-1-(5-phospho-D-ribosyl)imidazole-4-carboxamide [RHEA:18445]
  Evidence for the pathway: by sequence model

Sub-pathway: IMP from 5-formamido-1-(5-phospho-D-ribosyl)imidazole-4-carboxamide
Step 1 of 1: Bifunctional purine biosynthesis protein PurH, gene purH (Cyan7425_1454), UniProt B8HPG4, EC 2.1.2.3, 3.5.4.10
  (6R)-10-formyltetrahydrofolate + 5-amino-1-(5-phospho-beta-D-ribosyl)imidazole-4-carboxamide = 5-formamido-1-(5-phospho-D-ribosyl)imidazole-4-carboxamide + (6S)-5,6,7,8-tetrahydrofolate [RHEA:22192]
  IMP + H2O = 5-formamido-1-(5-phospho-D-ribosyl)imidazole-4-carboxamide [RHEA:18445]
  Evidence for the pathway: by sequence model

Pathway: IMP biosynthesis via de novo pathway (purine metabolism) in Cyanothece sp. (strain PCC 7425 / ATCC 29141).
